Relations of Homo sapiens CAMK4 in HumanCyc, through Pathway Commons
These relations were computed from reaction records, so a cited paper may support only one of the underlying steps.

CAMK4 catalyses a step that follows the step catalysed by OGA [PMID 11788610].